Automatic matches of the figure's words to Homo sapiens gene names (unchecked): ABCB1, PIK3CA, PIK3CB, PIK3CD, PIK3CG, PIK3R3, PIK3R4, PIK3R5, PIK3R6, PIK3R1, PIK3R2, AR, AKT1, AKT2, AKT3, PSAT1

Caption: Schematic diagram showing the role of quercetin in reversal effect of docetaxel resistance. As depicted: (1) quercetin inhibits androgen receptor and PI3K/Akt signal pathway; (2) quercetin reverses EMT (epithelial-mesenchymal transition) and stem-like cell phenotypes of docetaxel-resistant prostate cancer cells; (3) docetaxel up-regulates P-gp, quercetin down-regulates P-gp; (4) although docetaxel can induce apoptosis through stabilizing microtubule, P-gp pumps out docetaxel to keep it at a low level in cytoplasm. Q is short for quercetin; Q' is short for quercetin metabolites; D is short for docetaxel; D' is short for docetaxel metabolites, P is short for phosphorylation; T is short for testosterone; DHT is short for double hydrogen testosterone; AR is short for androgen receptor; HSPs is short for heat shock proteins. The → indicates activation or induction, and → indicates inhibition or blockade.
Paper: Quercetin reverses docetaxel resistance in prostate cancer via androgen receptor and PI3K/Akt signaling pathways. Xinxing Lu, et al. Int J Biol Sci. 2020;16(7):1121-1134. PMC7053318, F8
Pathway figure: Schematic diagram showing the role of quercetin in reversal effect of docetaxel resistance
